CDC5L (cell division cycle 5 like)
Homo sapiens, CollecTRI

Content: signed transcription factor to target gene interactions collected from curated and text-mined resources

Targets with no sign in the literature, counted as activated by default (1):
- PLRG1 (pleiotropic regulator 1): TRRUST; PMID 11544257
